Diosgenin 3-O-beta-D-glucopyranoside
KEGG compound C20709
Also called: (3beta,25R)-Spirost-5-en-3-ol 3-O-beta-D-glucopyranoside

Reactions
- Dioscin + 2 H2O <=> 2 L-Rhamnose + Diosgenin 3-O-beta-D-glucopyranoside (R10582, EC 3.2.1.190)
